A compound

Properties
* Formula: C6H10N2O3SR2

Reactions
* Peptide-L-methionine + Thioredoxin disulfide + H2O <=> this compound + Thioredoxin (R04120, EC 1.8.4.11)

This compound is Peptide-L-methionine (S)-S-oxide.
KEGG compound C03895

Comment
* Generic compound in reaction hierarchy

Cross-references
* PubChem: 6627
